Organism: Homo sapiens

Regulation collected from pathway and interaction resources:
1. E2F1 (Transcription factor E2F1) activates [this gene product] [ACSN, SPIKE; PMID 16984923]
2. Signalling regulators without a cited paper, each activates [this gene product]: NOTCH4 [Wang]
3. AR (Androgen receptor) regulates transcription of [this gene product] [HTRIdb; PMID 20610535]
4. E2F1 (Transcription factor E2F1) induces transcription of [this gene product] [ARACNe-GTEx, DoRothEA-A, ENCODE-proximal, GEREDB, HTRI, HTRIdb, TFactS, DoRothEA confidence A; PMID 16984923]
5. E2F2 (Transcription factor E2F2) induces transcription of [this gene product] [ARACNe-GTEx, GEREDB, TFactS, DoRothEA confidence A; PMID 16984923]
6. E2F4 (Transcription factor E2F4) induces transcription of [this gene product] [DoRothEA-A, GEREDB, HTRI, HTRIdb, PAZAR, TFactS, DoRothEA confidence A; PMID 16984923]
7. hsa-miR-107 targets the mRNA of [this gene product] [miRecords; PMID 19688090]
8. hsa-miR-15a-5p targets the mRNA of [this gene product] [miRTarBase; PMID 32808032]

Intercellular roles and location: intracellular

Target: CDCA4
Identifier: Q9BXL8
Protein name: Cell division cycle-associated protein 4